7-cyano-7-deazaguanine biosynthesis in Burkholderia lata (strain ATCC 17760 / DSM 23089 / LMG 22485 / NCIMB 9086 / R18194 / 383)

Class: Purine metabolism

Member: 7-cyano-7-deazaguanine synthase, gene queC (Bcep18194_A6470), UniProt Q39BV2, EC 6.3.4.20
  7-carboxy-7-carbaguanine + NH4(+) + 2 ATP => 7-cyano-7-carbaguanine + 2 AMP + 2 diphosphate + 2 H(+) [RHEA:27982]
  7-carboxy-7-carbaguanine + ATP + H(+) => 7-carboxyadenylyl-7-carbaguanine + diphosphate [RHEA:85175]
  7-carboxyadenylyl-7-carbaguanine + NH4(+) => 7-amido-7-carbaguanine + AMP + 2 H(+) [RHEA:85179]
  7-amido-7-carbaguanine + ATP => 7-iminomethyladenylyl-7-carbaguanine + diphosphate [RHEA:85183]
  7-iminomethyladenylyl-7-carbaguanine => 7-cyano-7-carbaguanine + AMP + H(+) [RHEA:85187]
  Cofactors: Zn(2+)
  Evidence for the pathway: by sequence model
